Relations of Homo sapiens KRBOX1 in Comparative Toxicogenomics Database, through Pathway Commons
Gene-to-gene relations here were derived automatically, often by joining two papers through a shared chemical. They need not mean that one gene acts on the other.

KRBOX1 has its expression controlled by ERRFI1 [PMID 28688920].
KRBOX1 is affected by 2-palmitoylglycerol [PMID 37199045]; Lactic Acid [PMID 30851411]; benzo[a]pyrene [PMID 22316170]; cadmium atom [PMID 35301059]; sodium chromate [PMID 28688920]; valproic acid [PMID 29154799].